YLR410W-B (SGD:S000007380)
GO-CAM causal activity model. Organism: Saccharomyces cerevisiae S288C.

Annotated activities:
- YLR410W-B has DNA-directed DNA polymerase activity [sequence similarity: PMID 9582191]
- YLR410W-B has RNA binding [sequence similarity: PMID 9582191]
- YLR410W-B has RNA nuclease activity [sequence similarity: PMID 9582191]
- YLR410W-B has RNA-directed DNA polymerase activity [sequence similarity: PMID 9582191]
- YLR410W-B acts in retrotransposition [sequence similarity: PMID 9582191]
- YLR410W-B has peptidase activity [sequence similarity: PMID 9582191]
- YLR410W-B has zinc ion binding [automatically integrated combinatorial: PMID 30358795]
Other statements:
- YLR410W-B (located in nucleus) [direct assay: PMID 9448009]
- YLR410W-B (located in retrotransposon nucleocapsid) [sequence similarity: PMID 9582191]